Organism: Homo sapiens
EC: 4.3.1.3

Reactions catalysed:
L-Histidine <=> Ammonia + Urocanic acid

Enzyme or complex: Histidine ammonia-lyase (HAL, UniProt P42357)